# Pheniramine Predicted Metabolism Pathway (SMP0174551)

Organism: Homo sapiens
Category: Metabolic

## Summary
Metabolites of Pheniramine are predicted with biotransformer.

## Proteins
Cytochrome P450 3A4 (CYP3A4, P08684)

## Compounds and other labels in the diagram
Liver; Pheniramine

## References
PMID 35536252, PMID 11181494, PMID 3460094, PMID 3267210